Pathway figure: Various gut microbial stimuli due to dysbiosis can cause the initiation of inflammation in the intestine
Paper: Inflammatory Bowel Disease: The Emergence of New Trends in Lifestyle and Nanomedicine as the Modern Tool for Pharmacotherapy. Eden Mariam Jacob, et al. Nanomaterials (Basel). 2020 Dec;10(12):2460. PMC7764399, F2
Text mining of the figure suggests these Homo sapiens genes: NLRP3, TH, CD4, IL23R, TGFBI, PTPN2, BAX, CARD9, IRGM

Caption: Various gut microbial stimuli due to dysbiosis can cause the initiation of inflammation in the intestine. The release of the proinflammatory cytokines inducing inflammation through various pathways assures the destruction of pathogenic microbes, and homeostasis is maintained when the resolution phase is used for controlling the inflammation and damage repair. Dysbiosis, combined with genetic defects, can omit the resolution phase with continuous chronic inflammation leading to the introduction of IBD. The pathogen-associated molecular pattern (PAMP) releases can activate the Toll-like receptors (TLRs) to initiate the regenerating islet-derived protein (REG)3, REG3 and defensin that promotes the nucleotide-binding oligomerization domain-containing protein (NOD2) to release nuclear factor kappa B (NFB). A PAMP-activated TLR can also instigate the canonical pathway for the release of NFB through the activation of the kinase cascade that in turn activates the IKB kinase (IKK) complex where the degradation of IKK can release NFB into the nuclease. The NFB can act as a transcription factor in the production of various proinflammatory cytokines like tumor necrosis factor (TNF)-, interleukin (IL)-8, and IL-6. TNF- can provide feedback for the further initiation of NFB. PAMP can also bind to the nod-like receptor (NLR) gene, the NLR family pyrin domain containing 3 (NLRP3) that activates IL-18 that can synthesize other cytokines. A defect in the IL23R gene is responsible for the depletion of IL-23 that can be involved in the upregulation of IL-12 that stimulates inflammation. Chronic inflammation can lead to colorectal cancer, which is also influenced by the activation of NFB. The signal transducer and activator of transcription 3 (STAT3), along with NFB, can upregulate the antiapoptotic proteins B-cell lymphoma (Bcl)-2, Bcl-3, and B-cell lymphoma-extra-large (Bcl-xl), and it can diminish the apoptotic Bcl-2 associated X protein (Bax). This can irregulate caspase activity, thereby increasing the tumorigenic proliferation of susceptible cells developing into colorectal cancer. Image developed using Biorender.com.
